N,N-Dihydroxy-L-phenylalanine (cpd20963) in ModelSEED biochemistry

formula C9H10NO4, charge -1, mass 197.0; SMILES O=C([O-])[C@H](Cc1ccccc1)N(O)O; InChIKey IDBRDXGJPFCEFF-QMMMGPOBSA-M

Synonyms: N,N-dihydroxy-L-phenylalaninate

KEGG C19715; MetaCyc CPD-13030; ChEBI 58727

Formed in:
- NADPH + O2 + H+ + N-Hydroxy-L-phenylalanine => H2O + NADP + N,N-Dihydroxy-L-phenylalanine (rxn16424, EC 1.14.13.124)
- O2 + N-Hydroxy-L-phenylalanine + Reduced flavin <=> H2O + H+ + Flavin + N,N-Dihydroxy-L-phenylalanine (rxn40967)
- O2 + N-Hydroxy-L-phenylalanine + reduced [NADPH--hemoprotein reductase] <=> H2O + H+ + N,N-Dihydroxy-L-phenylalanine + oxidized [NADPH--hemoprotein reductase] (rxn49661)
Consumed in:
- H+ + N,N-Dihydroxy-L-phenylalanine => H2O + CO2 + (E)-Phenylacetaldoxime (rxn16425, EC 1.14.13.124)
- H+ + N,N-Dihydroxy-L-phenylalanine => H2O + CO2 + N-Benzylformamide (rxn22372)